Hypoxia and Hypoxia Mimetics Decrease Aquaporin 5 (AQP5) Expression through Both Hypoxia Inducible Factor-1A and Proteasome-Mediated Pathways
Hypoxia and Hypoxia Mimetics Decrease Aquaporin 5 (AQP5) Expression through Both Hypoxia Inducible Factor-1α and Proteasome-Mediated Pathways. Jitesh D. Kawedia, et al. PLoS One. 2013;8(3):e57541. PMC3586073, F9

Hypoxic stress activates HIF-1α via the ERK signaling pathway. HIF-1α activates a repressor of AQP5 transcription via a proteasome-mediated mechanism (which could act by degrading inhibitors of the repressor protein).

Text mining of the figure suggests these Mus musculus genes: Pd, Hif1a, Aqp5
